codeine 3-O-demethylase
Rhea reaction RHEA:75955

Enzyme classification: EC 1.14.11.32, codeine 3-O-demethylase
Equation: thebaine + 2-oxoglutarate + O2 = oripavine + formaldehyde + succinate + CO2
Left side:
- thebaine [thebaine(1+)]: CHEBI:59953; formula C19H22NO3, charge 1; SMILES COC1=CC=C2[C@H]3Cc4ccc(OC)c5c4[C@@]2(CC[NH+]3C)[C@H]1O5
- 2-oxoglutarate [2-oxoglutarate(2−)]: CHEBI:16810; formula C5H4O5, charge -2; SMILES O=C([O-])CCC(=O)C(=O)[O-]
- O2 [dioxygen]: CHEBI:15379; formula O2, charge 0; SMILES O=O
Right side:
- oripavine [oripavine(1+)]: CHEBI:194499; formula C18H20NO3, charge 1; SMILES COC1=CC=C2[C@H]3Cc4ccc(O)c5c4[C@@]2(CC[NH+]3C)[C@H]1O5
- formaldehyde: CHEBI:16842; formula CH2O, charge 0; SMILES C=O
- succinate [succinate(2−)]: CHEBI:30031; formula C4H4O4, charge -2; SMILES O=C([O-])CCC(=O)[O-]
- CO2 [carbon dioxide]: CHEBI:16526; formula CO2, charge 0; SMILES O=C=O
Reaction SMILES (left to right): COC1=C2O[C@H]3/C(OC)=C\C=C4\[C@H]5CC(=C\2[C@]43CC[NH+]5C)\C=C\1.O=C([O-])CCC(=O)C(=O)[O-].O=O>>CO/C1=C/C=C2/[C@H]3CC4=CC=C(O)C5=C4[C@@]2(CC[NH+]3C)[C@H]1O5.[H]C([H])=O.O=C([O-])CCC(=O)[O-].O=C=O
Status: approved, chemically balanced.
Gene Ontology function: GO:0102805 codeine O-demethylase activity
Cross-references: MetaCyc RXN-8149

Enzymes curated in Swiss-Prot (1 proteins, 1 organisms):
- Papaver somniferum (Opium poppy): CODM, Codeine O-demethylase (D4N502; experimental; PMID:20228795, PMID:23928311, PMID:29779229)

Literature: PMID:23928311, PMID:20228795
